Olfr205 (MGI:MGI:3030039)
Organism: Mus musculus
Type: Gene Ontology causal activity model

Annotated activities:
- Or5ac23 acts causally upstream of or within G protein-coupled receptor signaling pathway [sequence alignment: PMID 14611657]
- Or5ac23 acts causally upstream of or within sensory perception of smell [sequence alignment: PMID 14611657]
- Or5ac23 has olfactory receptor activity [sequence alignment: PMID 14611657]
Other statements:
- Or5ac23 (located in membrane) [sequence alignment: PMID 14611657]